SynGO synapse annotation of Nrxn2
GO-CAM causal activity model. Organism: Mus musculus.
Rationale: Fig4C-F: Miniature excitatory postsynaptic currents (mEPSC) in presence of 1 μM TTX to abolish action potential driven network activity and 10 μM bicuculline to pharmacologically isolate excitatory (glutamatergic) events showed a 65% reduction in Nrxn2a KO mice compared to WT. The amplitude and decay times of mEPSC were unchanged indicating that the KO perhaps does not grossly affect transmitter quanta and receptors properties. Fig 4G-H: In order to check if the reduced mEPSC frequency was due to altered synapse density in brain tissue, quantitative electron microscopy was performed. The number of excitatory synapses, the area density of synaptic vesicles, length of synaptic zones, the width of synaptic clefts and the area of synaptic terminals were not altered between Nrxn2A KO and WT suggesting that the differences observed in spontaneous excitatory transmission are not caused by structural defects. Fig 5A-D: To evaluate if the reduction in mEPSC frequency is caused due to presynaptic mechanisms, paired-pulse facilitation paradigm was conducted. PPF was significantly reduced at most intervals in Nrxn2A-KO neurons. Fig 5G-H: Quantitative analysis of NMDA/AMPA ratios revealed an almost 25% reduction in Nrxn2α KO neurons as compared to WT. 18/01/2021 Dnyanada: Based on the reduction in NMDAR-dependent decay time and NMDAR-mediated responses in Nrxn2α KO excitatory synapses, the term "regulation of postsynaptic neurotransmitter receptor activity" was used.. Experimental description: Nrxn2α KO mice were generated as described in Missler et al., 2003.
Gene products: Nrxn2

Annotated activities:
1. activity of Nrxn2 [electron microscopy, knockout, patch-clamp recording: PMID 25745399]
   part of: obsolete regulation of postsynaptic neurotransmitter receptor activity (occurs in glutamatergic synapse (part of cerebral cortex)) [PMID 25745399]